Pathway figure: Analysis of Gene Expression Profiles in the Liver of Rats With Intrauterine Growth Retardation
Paper: Analysis of Gene Expression Profiles in the Liver of Rats With Intrauterine Growth Retardation. Zheng Shen, et al. Front Pediatr. 2022;10:801544. PMC8934861, F5
Possible Homo sapiens genes, matched automatically to the figure's text: FABP2, FABP1, FABP7, FABP4, APOA1, FABP3, LPL, PLTP, UCP1, MMP1, ILK, UBC, PDK1, AQP7
Possible Mus musculus genes, matched automatically to the figure's text: Fabp2, Fabp1, Fabp7, Fabp4, Fabp3, Lpl, Pltp, Ucp1, Ilk, Ubc, Cpt2, Pdk1, Aqp7

Caption: Downregulation of the PPAR signaling pathway in IUGR. We obtained the original Figure 5 from the KEGG website (https://www.kegg.jp/kegg-bin/show_pathway?map03320), and we made some modifications.
